CSNK2B: innate immunity interactions
Curated in InnateDB. Organism: Homo sapiens.

- BMI1 physically associates with CSNK2B (physical association). coimmunoprecipitation, epithelial cell, prostate gland, PMID 24457600
- CSNK2B phosphorylates ACE (phosphorylation reaction; ACE as enzyme target, CSNK2B as enzyme). protein kinase assay, epithelial cell, PMID 12386153
- PHF11 physically associates with CSNK2B (physical association). two hybrid array, PMID 21988832
- RNF2 (RING1B) physically associates with CSNK2B (physical association). anti bait coimmunoprecipitation, epithelial cell, prostate gland, PMID 24457600
- SUZ12 physically associates with CSNK2B (physical association). anti bait coimmunoprecipitation, epithelial cell, prostate gland, PMID 24457600